A KEGG ortholog group

Pathways
  Two-component system (map02020)

Functional classification
  KEGG Orthology (KO) > Brite Hierarchies > Protein families: metabolism > Lipid biosynthesis proteins
  Enzymes > 1. Oxidoreductases > 1.14  Acting on paired donors, with incorporation or reduction of molecular oxygen > 1.14.19  With oxidation of a pair of donors resulting in the reduction of O2 to two molecules of water > 1.14.19.23  acyl-lipid (n+3)-(Z)-desaturase (ferredoxin)
  Enzymes > 1. Oxidoreductases > 1.14  Acting on paired donors, with incorporation or reduction of molecular oxygen > 1.14.19  With oxidation of a pair of donors resulting in the reduction of O2 to two molecules of water > 1.14.19.45  sn-1 oleoyl-lipid 12-desaturase
  Lipid biosynthesis proteins > Desaturase > Omega

This ortholog is acyl-lipid omega-6 desaturase (Delta-12 desaturase).
KEGG ortholog K10255
Symbol: FAD6, desA
EC: 1.14.19.23, 1.14.19.45

Genes in model organisms
  Arabidopsis thaliana (thale cress): FAD6
  Bacillus subtilis subsp. subtilis 168: des
  Oryza sativa japonica (Japanese rice): 4345686
  Synechocystis sp. PCC 6803: desA

Cross-references
  COG: COG3239

References
  Falcone DL et al. Identification of a gene that complements an Arabidopsis mutant deficient in chloroplast omega 6 desaturase activity. Plant Physiol 106:1453-9 (1994) PMID:7846158
  Wada H et al. Enhancement of chilling tolerance of a cyanobacterium by genetic manipulation of fatty acid desaturation. Nature 347:200-3 (1990) PMID:2118597
